3-oxotetradecanoyl-CoA
Type: small molecule
Organism: Homo sapiens
Identifier: CHEBI:28726

Targets:
1. 3-oxotetradecanoyl-CoA (small molecule) up-regulates the quantity of lauroyl-CoA(4-) (small molecule) as its precursor. PMID 29551309